PROTEIN-C-TERMINAL-S-FARNESYL-L-CYSTEINE (cpd27816) in ModelSEED biochemistry

formula C21H35N2O3R2S, charge 1; SMILES *[NH2+][C@@H](*)C(=O)N[C@@H](CSC/C=C(\C)CC/C=C(\C)CCC=C(C)C)C(=O)OC

Synonyms: a [protein] C-terminal S-farnesyl-L-cysteine methyl ester

MetaCyc PROTEIN-C-TERMINAL-S-FARNESYL-L-CYSTEINE

Formed in:
- S-Adenosyl-L-methionine + PROTEIN-C-TERMINAL-S-ETC-CYSTEINE <=> S-Adenosyl-homocysteine + PROTEIN-C-TERMINAL-S-FARNESYL-L-CYSTEINE (rxn17402, EC 2.1.1.100)
Consumed in:
- H2O + PROTEIN-C-TERMINAL-S-FARNESYL-L-CYSTEINE <=> H+ + Methanol + PROTEIN-C-TERMINAL-S-ETC-CYSTEINE (rxn24904, EC 3.1.1.-)